Norepinephrine (part 4 of 4)
Rattus norvegicus, Comparative Toxicogenomics Database, MeSH D009638

- NG-Nitroarginine Methyl Ester promotes the reaction [Norepinephrine results in increased positive regulation of vasoconstriction], in Mesenteric Arteries (PMID 32738273)
- Nitroprusside inhibits the reaction [Norepinephrine results in increased positive regulation of vasoconstriction], in Mesenteric Arteries (PMID 32738273)
- Norepinephrine results in increased positive regulation of vasoconstriction, in Mesenteric Arteries (PMID 23760256, 32738273)
- Norepinephrine results in increased positive regulation of vasoconstriction, in Aorta, Thoracic (PMID 29052401)
- Alloxan inhibits the reaction [Norepinephrine results in increased regulation of blood pressure], in Cardiovascular System (PMID 132978)
- Amobarbital promotes the reaction [Norepinephrine results in increased regulation of blood pressure], in Cardiovascular System (PMID 4348181)
- Atropine promotes the reaction [Norepinephrine results in increased regulation of blood pressure], in Cardiovascular System (PMID 4348181)
- bunazosin inhibits the reaction [Norepinephrine results in increased regulation of blood pressure], in Cardiovascular System (PMID 20523)
- Capsaicin inhibits the reaction [Norepinephrine results in increased regulation of blood pressure], in Cardiovascular System (PMID 6166489)
- Cocaine promotes the reaction [Norepinephrine results in increased regulation of blood pressure], in Cardiovascular System (PMID 8287915)
- Desipramine promotes the reaction [Norepinephrine results in increased regulation of blood pressure], in Cardiovascular System (PMID 6244040)
- [[Dexamethasone results in decreased activity of NOS2 protein] which co-treated with Norepinephrine] results in increased regulation of blood pressure, in Blood Vessels (PMID 9865512)
- Diminazene inhibits the reaction [Norepinephrine results in increased regulation of blood pressure], in Blood Vessels (PMID 6150720)
- Indoles inhibits the reaction [Norepinephrine results in increased regulation of blood pressure], in Blood Vessels (PMID 6150720)
- Iron deficiency affects the reaction [Norepinephrine results in increased regulation of blood pressure], in Blood Vessels (PMID 11818034)
- Maprotiline promotes the reaction [Norepinephrine results in increased regulation of blood pressure], in Cardiovascular System (PMID 6244040)
- Mifepristone inhibits the reaction [Norepinephrine results in increased regulation of blood pressure], in Blood Vessels (PMID 3692572)
- Mifepristone inhibits the reaction [RU 26988 promotes the reaction [Norepinephrine results in increased regulation of blood pressure]], in Blood Vessels (PMID 3692572)
- Nifedipine inhibits the reaction [Norepinephrine results in increased regulation of blood pressure], in Blood Vessels (PMID 2201205)
- N,N-di-n-propyldopamine promotes the reaction [Norepinephrine results in increased regulation of blood pressure], in Arteries (PMID 7252851)
- Norepinephrine affects regulation of blood pressure, in Arteries (PMID 3699881)
- Norepinephrine affects the reaction [Cilazapril results in decreased regulation of blood pressure], in Cardiovascular System (PMID 2425185)
- [Norepinephrine co-treated with Phenoxybenzamine] results in decreased regulation of blood pressure, in Blood Vessels (PMID 2900909)
- Norepinephrine inhibits the reaction [Lipopolysaccharides results in decreased regulation of blood pressure], in Blood Vessels (PMID 9445295)
- Norepinephrine inhibits the reaction [Phentolamine results in decreased regulation of blood pressure], in Carotid Arteries (PMID 16227646)
- Norepinephrine inhibits the reaction [Phentolamine results in decreased regulation of blood pressure], in Bone Marrow (PMID 16227646)
- Norepinephrine inhibits the reaction [Propranolol results in decreased regulation of blood pressure], in Carotid Arteries (PMID 16227646)
- Norepinephrine inhibits the reaction [Propranolol results in decreased regulation of blood pressure], in Bone Marrow (PMID 16227646)
- Norepinephrine results in decreased regulation of blood pressure, in Bone Marrow (PMID 16227646)
- Norepinephrine results in increased regulation of blood pressure, in Cardiovascular System (PMID 132978, 20523, 4348181)
- Norepinephrine results in increased regulation of blood pressure, in Blood Vessels (PMID 11818034, 1350673, 13727081)
- Norepinephrine results in increased regulation of blood pressure, in Arteries (PMID 7252851)
- Norepinephrine results in increased regulation of blood pressure, in Bone Marrow (PMID 16227646)
- Norepinephrine results in increased regulation of blood pressure, in Carotid Arteries (PMID 16227646)
- Pamidronate affects the reaction [Norepinephrine results in increased regulation of blood pressure], in Bone Marrow (PMID 16227646)
- Pamidronate inhibits the reaction [Norepinephrine inhibits the reaction [Phentolamine results in decreased regulation of blood pressure]], in Bone Marrow (PMID 16227646)
- Pentamidine inhibits the reaction [Norepinephrine results in increased regulation of blood pressure], in Blood Vessels (PMID 6150720)
- Pentazocine promotes the reaction [Norepinephrine results in increased regulation of blood pressure], in Blood Vessels (PMID 915755)
- Phenoxybenzamine inhibits the reaction [Norepinephrine results in increased regulation of blood pressure], in Cardiovascular System (PMID 20523)
- Phentolamine inhibits the reaction [Norepinephrine results in increased regulation of blood pressure], in Cardiovascular System (PMID 20523, 6244040)
- Phentolamine inhibits the reaction [Norepinephrine results in increased regulation of blood pressure], in Blood Vessels (PMID 1350673)
- RU 26988 promotes the reaction [Norepinephrine results in increased regulation of blood pressure], in Blood Vessels (PMID 3692572)
- Streptozocin inhibits the reaction [Norepinephrine results in increased regulation of blood pressure], in Cardiovascular System (PMID 132978)
- Urethane inhibits the reaction [Norepinephrine results in increased regulation of blood pressure], in Cardiovascular System (PMID 4348181)
- [Vehicle Emissions results in increased susceptibility to Norepinephrine] which affects regulation of blood pressure, in Cardiovascular System (PMID 38466202)
- Norepinephrine affects regulation of gene expression, in Heart Ventricles, Myocytes, Cardiac (PMID 14618266)
- Baclofen inhibits the reaction [Norepinephrine results in decreased regulation of heart rate], in Cardiovascular System (PMID 6115905)
- Desipramine promotes the reaction [Norepinephrine results in increased regulation of heart rate], in Cardiovascular System (PMID 6244040)
- Maprotiline promotes the reaction [Norepinephrine results in increased regulation of heart rate], in Cardiovascular System (PMID 6244040)
- Mianserin promotes the reaction [Norepinephrine results in increased regulation of heart rate], in Cardiovascular System (PMID 6244040)
- Norepinephrine affects regulation of heart rate, in Heart (PMID 3699881)
- Norepinephrine affects the reaction [Betamethasone affects regulation of heart rate], in Heart, Heart Atria (PMID 28887130)
- Norepinephrine inhibits the reaction [Adenosine results in increased regulation of heart rate], in Heart (PMID 3699881)
- Norepinephrine results in decreased regulation of heart rate, in Cardiovascular System (PMID 6115905)
- Norepinephrine results in increased regulation of heart rate, in Heart (PMID 18367170)
- Norepinephrine results in increased regulation of heart rate, in Cardiovascular System (PMID 6244040)
- KCNMA1 protein affects the reaction [Norepinephrine affects regulation of potassium ion transport], in Aorta, Thoracic, Myocytes, Smooth Muscle (PMID 22226998)
- Norepinephrine affects regulation of potassium ion transport, in Aorta, Thoracic, Myocytes, Smooth Muscle (PMID 22226998)
- Atropine inhibits the reaction [Norepinephrine results in increased renal sodium excretion], in Cerebral Ventricles (PMID 21732)
- Norepinephrine results in increased renal sodium excretion, in Cerebral Ventricles (PMID 21732)
- Phentolamine inhibits the reaction [Norepinephrine results in increased renal sodium excretion], in Cerebral Ventricles (PMID 21732)
- Norepinephrine results in increased response to oxidative stress, in PC12 Cells (PMID 16338971)
- Hexachlorobenzene inhibits the reaction [Norepinephrine results in increased vascular associated smooth muscle contraction], in Aorta, Abdominal (PMID 29277037)
- Norepinephrine results in increased vascular associated smooth muscle contraction, in Aorta, Abdominal (PMID 29277037)
- 1H-(1,2,4)oxadiazolo(4,3-a)quinoxalin-1-one inhibits the reaction [(3R)-((2,3-dihydro-5-methyl-3-((4-morpholinyl)methyl)pyrrolo-(1,2,3-de)-1,4-benzoxazin-6-yl)(1-naphthalenyl))methanone analog inhibits the reaction [Norepinephrine results in increased vasoconstriction]], in Retina, Capillaries (PMID 29059679)
- 2-(4-morpholinyl)-8-phenyl-4H-1-benzopyran-4-one inhibits the reaction [Sulfur Dioxide inhibits the reaction [Norepinephrine results in increased vasoconstriction]], in Aorta (PMID 32153200)
- 3-((3-cholamidopropyl)dimethylammonium)-1-propanesulfonate inhibits the reaction [(3R)-((2,3-dihydro-5-methyl-3-((4-morpholinyl)methyl)pyrrolo-(1,2,3-de)-1,4-benzoxazin-6-yl)(1-naphthalenyl))methanone analog inhibits the reaction [Norepinephrine results in increased vasoconstriction]], in Retina, Capillaries (PMID 29059679)
- (3R)-((2,3-dihydro-5-methyl-3-((4-morpholinyl)methyl)pyrrolo-(1,2,3-de)-1,4-benzoxazin-6-yl)(1-naphthalenyl))methanone analog inhibits the reaction [Norepinephrine results in increased vasoconstriction], in Retina, Capillaries (PMID 29059679)
- 9-phenanthrol inhibits the reaction [Norepinephrine results in increased vasoconstriction], in Muscle, Skeletal, Arteries (PMID 35163382)
- 9-phenanthrol inhibits the reaction [Norepinephrine results in increased vasoconstriction], in Mesenteric Arteries (PMID 35163382)
- Acetylcholine inhibits the reaction [Norepinephrine results in increased vasoconstriction], in Aorta, Endothelium, Vascular (PMID 8739250)
- Acetylcholine inhibits the reaction [Norepinephrine results in increased vasoconstriction], in Aorta (PMID 17139187)
- alpha-tocopherol phosphate inhibits the reaction [XDH inhibits the reaction [Acetylcholine inhibits the reaction [Norepinephrine results in increased vasoconstriction]]], in Aorta, Endothelium, Vascular (PMID 8739250)
- AM 251 inhibits the reaction [(3R)-((2,3-dihydro-5-methyl-3-((4-morpholinyl)methyl)pyrrolo-(1,2,3-de)-1,4-benzoxazin-6-yl)(1-naphthalenyl))methanone analog inhibits the reaction [Norepinephrine results in increased vasoconstriction]], in Retina, Capillaries (PMID 29059679)
- anandamide inhibits the reaction [Norepinephrine results in increased vasoconstriction], in Retina, Capillaries (PMID 29059679)
- Angiotensin-Converting Enzyme Inhibitors inhibits the reaction [Norepinephrine results in increased vasoconstriction], in Kidney (PMID 6175573, 6293842)
- AVE 7688 promotes the reaction [Acetylcholine inhibits the reaction [Norepinephrine results in increased vasoconstriction]], in Aorta (PMID 17139187)
- AVE 7688 promotes the reaction [Nitroprusside inhibits the reaction [Norepinephrine results in increased vasoconstriction]], in Aorta (PMID 17139187)
- bretylium inhibits the reaction [Dinoprostone promotes the reaction [Norepinephrine results in increased vasoconstriction]], in Mesenteric Arteries (PMID 7470747)
- bretylium inhibits the reaction [Dinoprost promotes the reaction [Norepinephrine results in increased vasoconstriction]], in Mesenteric Arteries (PMID 7470747)
- [Calcitriol co-treated with Norepinephrine] affects vasoconstriction, in Cardiovascular System (PMID 8141157)
- Calcium affects the reaction [Norepinephrine results in increased vasoconstriction], in Kidney (PMID 3080585)
- calmidazolium inhibits the reaction [Norepinephrine results in increased vasoconstriction], in Kidney (PMID 3080585)
- Capsaicin promotes the reaction [Norepinephrine results in increased vasoconstriction], in Mesenteric Arteries (PMID 7914159)
- Carbon Monoxide inhibits the reaction [Norepinephrine results in increased vasoconstriction], in Aorta (PMID 8712451)
- chelerythrine inhibits the reaction [Norepinephrine results in increased vasoconstriction], in Aorta (PMID 37963515)
- Clonidine inhibits the reaction [Norepinephrine results in increased vasoconstriction], in Kidney (PMID 2575885)
- Clonidine inhibits the reaction [Norepinephrine results in increased vasoconstriction], in Carotid Arteries (PMID 1974660)
- Colforsin inhibits the reaction [Norepinephrine results in increased vasoconstriction], in Mesentery, Mesenteric Arteries (PMID 10409153)
- CRT 0066101 inhibits the reaction [Norepinephrine results in increased vasoconstriction], in Aorta (PMID 37963515)
- danshen dripping pill inhibits the reaction [Norepinephrine results in increased vasoconstriction], in Aorta, Thoracic (PMID 31838051)
- defibrotide inhibits the reaction [Norepinephrine results in increased vasoconstriction], in Aorta (PMID 3063971)
- Dexamethasone inhibits the reaction [Norepinephrine inhibits the reaction [Calcium results in increased vasoconstriction]], in Tail, Arteries (PMID 16603690)
- Dexamethasone inhibits the reaction [Norepinephrine results in increased vasoconstriction], in Mesenteric Arteries (PMID 17562850)
- [Dietary Fats co-treated with Dietary Carbohydrates] inhibits the reaction [Norepinephrine results in increased vasoconstriction], in Aorta, Thoracic (PMID 22535755)
- Diltiazem inhibits the reaction [Norepinephrine results in increased vasoconstriction], in Kidney (PMID 3080585)
- Dinoprostone inhibits the reaction [Norepinephrine results in increased vasoconstriction], in Arteries (PMID 6382148)
- Dinoprostone promotes the reaction [Norepinephrine results in increased vasoconstriction], in Kidney, Arterioles (PMID 2115739)
- Dinoprostone promotes the reaction [Norepinephrine results in increased vasoconstriction], in Mesenteric Arteries (PMID 7470747)
- Dinoprost promotes the reaction [Norepinephrine results in increased vasoconstriction], in Mesenteric Arteries (PMID 7470747)
- DJ 7141 inhibits the reaction [Norepinephrine results in increased vasoconstriction], in Carotid Arteries (PMID 1974660)
- Egtazic Acid inhibits the reaction [Norepinephrine results in increased vasoconstriction], in Kidney (PMID 3080585)
- Enalapril inhibits the reaction [Norepinephrine results in increased vasoconstriction], in Kidney (PMID 6175573)
- Epoprostenol promotes the reaction [Norepinephrine results in increased vasoconstriction], in Kidney, Arterioles (PMID 2115739)
- fasudil inhibits the reaction [Norepinephrine results in increased vasoconstriction], in Aorta (PMID 37963515)
- Formaldehyde inhibits the reaction [Norepinephrine results in increased vasoconstriction], in Aorta, Thoracic (PMID 30974163)
- formic acid inhibits the reaction [Norepinephrine results in increased vasoconstriction], in Aorta, Endothelium, Vascular (PMID 31199930)
- furegrelate inhibits the reaction [Norepinephrine results in increased vasoconstriction], in Mesenteric Arteries (PMID 17562850)
- Glyburide inhibits the reaction [Formaldehyde inhibits the reaction [Norepinephrine results in increased vasoconstriction]], in Aorta, Thoracic (PMID 30974163)
- glyceryl 2-arachidonate inhibits the reaction [Norepinephrine results in increased vasoconstriction], in Retina, Capillaries (PMID 29059679)
- Guanabenz inhibits the reaction [Norepinephrine results in increased vasoconstriction], in Carotid Arteries (PMID 1974660)
- Halothane inhibits the reaction [Carbon Monoxide inhibits the reaction [Norepinephrine results in increased vasoconstriction]], in Aorta (PMID 8712451)
- Halothane inhibits the reaction [Nitroglycerin inhibits the reaction [Norepinephrine results in increased vasoconstriction]], in Aorta, Thoracic (PMID 10389777)
- Hydralazine inhibits the reaction [Norepinephrine results in increased vasoconstriction], in Mesenteric Arteries (PMID 2422484)
- Hydrogen Sulfide inhibits the reaction [Norepinephrine results in increased vasoconstriction], in Aorta, Thoracic (PMID 30974163)
- Indomethacin inhibits the reaction [Norepinephrine results in increased vasoconstriction], in Mesenteric Arteries (PMID 15302685)
- Indomethacin inhibits the reaction [Norepinephrine results in increased vasoconstriction], in Kidney (PMID 3080585)
- Isoflurane inhibits the reaction [Carbon Monoxide inhibits the reaction [Norepinephrine results in increased vasoconstriction]], in Aorta (PMID 8712451)
- [Ketamine co-treated with Xylazine] inhibits the reaction [Norepinephrine results in increased vasoconstriction], in Mesenteric Arteries, Arterioles (PMID 16828118)
- [Leukotriene C4 results in increased secretion of Norepinephrine] which results in increased vasoconstriction, in Intestine, Large (PMID 3360262)
- Losartan inhibits the reaction [Norepinephrine results in increased vasoconstriction], in Kidney, Blood Vessels (PMID 7620700)
- LR B-081 inhibits the reaction [Norepinephrine results in increased vasoconstriction], in Kidney, Blood Vessels (PMID 7620700)
- Methylene Blue inhibits the reaction [Formaldehyde inhibits the reaction [Norepinephrine results in increased vasoconstriction]], in Aorta, Thoracic (PMID 30974163)
- Milrinone inhibits the reaction [Norepinephrine results in increased vasoconstriction], in Mesentery, Mesenteric Arteries (PMID 10409153)
- N-(2-cyclohexyloxy-4-nitrophenyl)methanesulfonamide inhibits the reaction [Norepinephrine results in increased vasoconstriction], in Mesenteric Arteries (PMID 17562850)
- Nadolol promotes the reaction [Norepinephrine results in increased vasoconstriction], in Mesenteric Arteries (PMID 8872063)
- Naltrexone affects the reaction [Norepinephrine results in increased vasoconstriction], in Aorta (PMID 15917999)
- NG-Nitroarginine Methyl Ester inhibits the reaction [(3R)-((2,3-dihydro-5-methyl-3-((4-morpholinyl)methyl)pyrrolo-(1,2,3-de)-1,4-benzoxazin-6-yl)(1-naphthalenyl))methanone analog inhibits the reaction [Norepinephrine results in increased vasoconstriction]], in Retina, Capillaries (PMID 29059679)
- NG-Nitroarginine Methyl Ester inhibits the reaction [Sulfur Dioxide inhibits the reaction [Norepinephrine results in increased vasoconstriction]], in Aorta (PMID 32153200)
- Nifedipine inhibits the reaction [Formaldehyde inhibits the reaction [Norepinephrine results in increased vasoconstriction]], in Aorta, Thoracic (PMID 30974163)
- Nifedipine inhibits the reaction [Norepinephrine results in increased vasoconstriction], in Kidney, Blood Vessels (PMID 2201205)
- Nimodipine inhibits the reaction [Norepinephrine results in increased vasoconstriction], in Kidney (PMID 3080585)
- Nisoldipine affects the reaction [Norepinephrine results in increased vasoconstriction], in Kidney (PMID 3968640)
- Nitric Oxide inhibits the reaction [XDH inhibits the reaction [Acetylcholine inhibits the reaction [Norepinephrine results in increased vasoconstriction]]], in Aorta, Endothelium, Vascular (PMID 8739250)
- Nitroglycerin inhibits the reaction [Norepinephrine results in increased vasoconstriction], in Aorta, Thoracic (PMID 10389777)
- Nitroprusside inhibits the reaction [Norepinephrine results in increased vasoconstriction], in Aorta (PMID 17139187)
- Nitroprusside inhibits the reaction [Norepinephrine results in increased vasoconstriction] (PMID 2663242)
- [Norepinephrine co-treated with Calcium] results in increased vasoconstriction, in Aorta (PMID 11240445)
- Norepinephrine inhibits the reaction [Calcium results in increased vasoconstriction], in Tail, Arteries (PMID 16603690)
- Norepinephrine results in increased vasoconstriction, in Mesentery, Mesenteric Arteries (PMID 10409153)
- Norepinephrine results in increased vasoconstriction, in Aorta, Endothelium, Vascular (PMID 31199930, 8739250)
- Norepinephrine results in increased vasoconstriction, in Mesenteric Arteries (PMID 10336522, 15302685, 16216988)
- Norepinephrine results in increased vasoconstriction, in Hindlimb (PMID 9315342)
- Norepinephrine results in increased vasoconstriction, in Carotid Arteries (PMID 1974660, 2727987, 9657630)
- Norepinephrine results in increased vasoconstriction, in Arteries (PMID 2147865, 6382148)
- Norepinephrine results in increased vasoconstriction, in Aorta (PMID 11240445, 11596272, 15917999)
- Norepinephrine results in increased vasoconstriction, in Kidney, Blood Vessels (PMID 2201205, 2441189, 3826389)
- Norepinephrine results in increased vasoconstriction, in Aorta, Thoracic (PMID 10389777, 15265802, 22535755)
- Norepinephrine results in increased vasoconstriction, in Kidney (PMID 2575885, 3080585, 3968640)
- Norepinephrine results in increased vasoconstriction, in Cardiovascular System (PMID 3477130, 9657630)
- Norepinephrine results in increased vasoconstriction, in Blood Vessels (PMID 2472529, 2900909)
- Norepinephrine results in increased vasoconstriction (PMID 2663242)
- Norepinephrine results in increased vasoconstriction, in Mesenteric Arteries, Arterioles (PMID 16828118)
- Norepinephrine results in increased vasoconstriction, in Renal Artery (PMID 537246)
- Norepinephrine results in increased vasoconstriction, in Kidney, Arterioles (PMID 2115739)
- Norepinephrine results in increased vasoconstriction, in Mesentery, Blood Vessels (PMID 1695818)
- Norepinephrine results in increased vasoconstriction, in Retina, Capillaries (PMID 29059679)
- Norepinephrine results in increased vasoconstriction, in Muscle, Skeletal, Arteries (PMID 35163382)
- NS 2028 inhibits the reaction [formic acid inhibits the reaction [Norepinephrine results in increased vasoconstriction]], in Aorta, Endothelium, Vascular (PMID 31199930)
- Phentolamine inhibits the reaction [Norepinephrine results in increased vasoconstriction], in Kidney, Blood Vessels (PMID 2441189)
- Pinacidil inhibits the reaction [Norepinephrine results in increased vasoconstriction], in Mesentery, Blood Vessels (PMID 1695818)
- [Platelet Activating Factor results in increased secretion of Norepinephrine] which results in increased vasoconstriction, in Intestine, Large (PMID 3360262)
- Propranolol inhibits the reaction [Norepinephrine results in increased vasoconstriction], in Mesenteric Arteries (PMID 8872063, 8884459)
- Propranolol inhibits the reaction [Norepinephrine results in increased vasoconstriction], in Hindlimb (PMID 9315342)
- Quercetin inhibits the reaction [[Dietary Fats co-treated with Dietary Carbohydrates] inhibits the reaction [Norepinephrine results in increased vasoconstriction]], in Aorta, Thoracic (PMID 22535755)
- Quinacrine inhibits the reaction [Norepinephrine results in increased vasoconstriction], in Kidney (PMID 3080585)
- Ramipril inhibits the reaction [Norepinephrine results in increased vasoconstriction], in Aorta (PMID 8994995)
- Ramipril promotes the reaction [Acetylcholine inhibits the reaction [Norepinephrine results in increased vasoconstriction]], in Aorta (PMID 17139187)
- Ramipril promotes the reaction [Nitroprusside inhibits the reaction [Norepinephrine results in increased vasoconstriction]], in Aorta (PMID 17139187)
- Reserpine promotes the reaction [Dinoprostone promotes the reaction [Norepinephrine results in increased vasoconstriction]], in Mesenteric Arteries (PMID 7470747)
- Reserpine promotes the reaction [Dinoprost promotes the reaction [Norepinephrine results in increased vasoconstriction]], in Mesenteric Arteries (PMID 7470747)
- [Reserpine results in decreased secretion of Norepinephrine] which results in decreased vasoconstriction, in Intestine, Large (PMID 3360262)
- Rilmenidine inhibits the reaction [Norepinephrine results in increased vasoconstriction], in Kidney (PMID 2575885)
- Rimonabant inhibits the reaction [(3R)-((2,3-dihydro-5-methyl-3-((4-morpholinyl)methyl)pyrrolo-(1,2,3-de)-1,4-benzoxazin-6-yl)(1-naphthalenyl))methanone analog inhibits the reaction [Norepinephrine results in increased vasoconstriction]], in Retina, Capillaries (PMID 29059679)
- sertindole inhibits the reaction [Norepinephrine results in increased vasoconstriction], in Aorta (PMID 11596272)
- sertindole inhibits the reaction [Norepinephrine results in increased vasoconstriction], in Renal Artery (PMID 11596272)
- SQ 29548 inhibits the reaction [Norepinephrine results in increased vasoconstriction], in Mesenteric Arteries (PMID 17562850)
- [Streptozocin co-treated with Dronabinol] inhibits the reaction [Norepinephrine results in increased vasoconstriction], in Aorta, Thoracic (PMID 29181404)
- Streptozocin inhibits the reaction [[Norepinephrine co-treated with Calcium] results in increased vasoconstriction], in Aorta (PMID 11240445)
- Sulfur Dioxide inhibits the reaction [Norepinephrine results in increased vasoconstriction], in Aorta (PMID 32153200)
- Tacrolimus promotes the reaction [Norepinephrine results in increased vasoconstriction], in Renal Artery (PMID 11952876)
- tempol inhibits the reaction [Norepinephrine results in increased vasoconstriction], in Mesenteric Arteries (PMID 16216988)
- Tetraethylammonium inhibits the reaction [Formaldehyde inhibits the reaction [Norepinephrine results in increased vasoconstriction]], in Aorta, Thoracic (PMID 30974163)
- Trifluoperazine inhibits the reaction [Norepinephrine results in increased vasoconstriction], in Kidney (PMID 3080585)
- Tryptamines analog promotes the reaction [Norepinephrine results in increased vasoconstriction], in Cardiovascular System (PMID 3477130)
- W 7 inhibits the reaction [Norepinephrine results in increased vasoconstriction], in Kidney (PMID 3080585)
- XDH inhibits the reaction [Acetylcholine inhibits the reaction [Norepinephrine results in increased vasoconstriction]], in Aorta, Endothelium, Vascular (PMID 8739250)
- Xylazine inhibits the reaction [Norepinephrine results in increased vasoconstriction], in Carotid Arteries (PMID 1974660)
- Norepinephrine results in increased vasodilation, in Blood Vessels (PMID 2900909)
- Norepinephrine results in increased vein smooth muscle contraction, in Portal Vein (PMID 23296904)
- NS 1619 inhibits the reaction [Norepinephrine results in increased vein smooth muscle contraction], in Portal Vein (PMID 23296904)
- Resveratrol inhibits the reaction [Norepinephrine results in increased vein smooth muscle contraction], in Portal Vein (PMID 23296904)
